Curated chemical-gene interactions, Comparative Toxicogenomics Database (part 1 of 3)
Organism: Rattus norvegicus

The compound results in increased expression of mRNA:
- Esr1, Esr2, Fgf2, Igf1, Runx2, Sp7 (PMID 23596885)
- Gclc, Gstp1, Hmox1, Nqo1 (PMID 22871521)
- Cdkn1a (PMID 18951945)

The compound affects the expression of mRNA:
- Angpt1, Igf1, Il1b, Il6, Tnf, Vegfc (PMID 24880026)

The compound results in decreased expression of protein:
- Ccnd1, Ccne1 (PMID 18951945)
- Spn, Tp53 (PMID 32428650)
- Bcl2 (PMID 38037725)
- Il6 (PMID 21820093)

The compound results in increased expression of protein:
- Cxcl12, Cxcr4 (PMID 29510123)
- Gclc, Hmox1 (PMID 25773745)
- Cdkn1a (PMID 18951945)
- Spn (PMID 32172062)

The compound results in increased phosphorylation of protein:
- Akt1, Prkcd (PMID 25773745)
- Mapk1, Mapk3 (PMID 18951945)

The compound results in increased secretion of protein:
- Bglap, Bmp2, Spp1 (PMID 23596885)

The compound results in increased activity of protein:
- Hras, Raf1 (PMID 18951945)

The compound results in decreased expression of mRNA:
- Bmp2 (PMID 21820093)

The compound affects the expression of protein:
- Ins1 (PMID 24880026)

The compound affects the localization of protein:
- Nfe2l2 (PMID 22871521)

Interactions in context:
- the compound inhibits the reaction [bisphenol A promotes the reaction [NG-Nitroarginine Methyl Ester results in increased activity of ACE protein]] (PMID 32172062)
- the compound inhibits the reaction [bisphenol A results in increased activity of ACE protein] (PMID 32172062, 32810514)
- the compound inhibits the reaction [[NG-Nitroarginine Methyl Ester co-treated with bisphenol A] results in increased activity of ACE protein] (PMID 32810514)
- the compound inhibits the reaction [NG-Nitroarginine Methyl Ester promotes the reaction [bisphenol A results in increased activity of ACE protein]] (PMID 32172062)
- the compound inhibits the reaction [NG-Nitroarginine Methyl Ester results in increased activity of ACE protein] (PMID 32172062, 32810514)
- the compound inhibits the reaction [bisphenol A results in increased activity of ACHE protein] (PMID 32172062, 32810514)
- the compound inhibits the reaction [Caffeine results in increased activity of ACHE protein] (PMID 37865952)
- the compound inhibits the reaction [[NG-Nitroarginine Methyl Ester co-treated with bisphenol A] results in increased activity of ACHE protein] (PMID 32172062, 32810514)
- the compound inhibits the reaction [[NG-Nitroarginine Methyl Ester co-treated with bisphenol A] results in increased expression of ACHE protein] (PMID 32428650)
- the compound inhibits the reaction [NG-Nitroarginine Methyl Ester results in increased activity of ACHE protein] (PMID 32172062, 32810514)
- the compound inhibits the reaction [NG-Nitroarginine Methyl Ester results in increased expression of ACHE protein] (PMID 32428650)
- the compound inhibits the reaction [[potassium bromate co-treated with Caffeine] results in increased activity of ACHE protein] (PMID 37865952)
- the compound inhibits the reaction [potassium bromate results in increased activity of ACHE protein] (PMID 37865952)
- [NG-Nitroarginine Methyl Ester co-treated with bisphenol A co-treated with the compound] results in increased expression of ACHE protein (PMID 32428650)
- [NG-Nitroarginine Methyl Ester co-treated with the compound] results in increased expression of ACHE protein (PMID 32428650)
- the compound inhibits the reaction [bisphenol A results in increased activity of ADA protein] (PMID 32172062, 32428650, 32810514)
- the compound inhibits the reaction [Caffeine results in increased activity of ADA protein] (PMID 37865952)
- the compound inhibits the reaction [[NG-Nitroarginine Methyl Ester co-treated with bisphenol A] results in increased activity of ADA protein] (PMID 32172062, 32428650, 32810514)
- the compound inhibits the reaction [NG-Nitroarginine Methyl Ester results in increased activity of ADA protein] (PMID 32172062, 32428650, 32810514)
- the compound inhibits the reaction [[potassium bromate co-treated with Caffeine] results in increased activity of ADA protein] (PMID 37865952)
- the compound inhibits the reaction [potassium bromate results in increased activity of ADA protein] (PMID 37865952)
- 2-(4-morpholinyl)-8-phenyl-4H-1-benzopyran-4-one inhibits the reaction [the compound results in increased phosphorylation of AKT1 protein] (PMID 25773745, 29510123)
- the compound inhibits the reaction [Methylprednisolone results in decreased phosphorylation of AKT1 protein] (PMID 30878453)
- the compound inhibits the reaction [TNF protein results in increased phosphorylation of AKT1 protein] (PMID 19810018)
- plerixafor inhibits the reaction [the compound results in increased phosphorylation of AKT1 protein] (PMID 29510123)
- the compound inhibits the reaction [Oxaliplatin results in increased expression of ATF6 mRNA] (PMID 38037725)
- the compound inhibits the reaction [3-nitropropionic acid results in increased expression of BAD mRNA] (PMID 21945202)
- [the compound co-treated with Pioglitazone] inhibits the reaction [Quinolinic Acid results in increased expression of BAX mRNA] (PMID 30130594)
- the compound inhibits the reaction [3-nitropropionic acid results in increased expression of BAX mRNA] (PMID 21945202)
- the compound inhibits the reaction [Acrylamide results in increased expression of BAX protein] (PMID 36598108)
- the compound inhibits the reaction [Oxaliplatin results in increased expression of BAX mRNA] (PMID 38037725)
- the compound inhibits the reaction [Oxaliplatin results in increased expression of BAX protein] (PMID 38037725)
- the compound inhibits the reaction [Quinolinic Acid results in increased expression of BAX mRNA] (PMID 30130594)
- the compound inhibits the reaction [[bisphenol A co-treated with NG-Nitroarginine Methyl Ester] results in increased activity of BCHE protein] (PMID 32172062)
- the compound inhibits the reaction [bisphenol A results in increased activity of BCHE protein] (PMID 32810514)
- the compound inhibits the reaction [NG-Nitroarginine Methyl Ester results in increased activity of BCHE protein] (PMID 32172062)
- [the compound co-treated with Pioglitazone] inhibits the reaction [Quinolinic Acid results in decreased expression of BCL2 mRNA] (PMID 30130594)
- the compound inhibits the reaction [3-nitropropionic acid results in decreased expression of BCL2 mRNA] (PMID 21945202)
- the compound inhibits the reaction [Oxaliplatin results in decreased expression of BCL2 mRNA] (PMID 38037725)
- the compound inhibits the reaction [Oxaliplatin results in decreased expression of BCL2 protein] (PMID 38037725)
- the compound inhibits the reaction [Quinolinic Acid results in decreased expression of BCL2 mRNA] (PMID 30130594)
- Fulvestrant inhibits the reaction [the compound results in increased secretion of BGLAP protein] (PMID 23596885)
- Fulvestrant inhibits the reaction [the compound results in increased secretion of BMP2 protein] (PMID 23596885)
- 2-(2-amino-3-methoxyphenyl)-4H-1-benzopyran-4-one inhibits the reaction [the compound inhibits the reaction [[Oxygen deficiency co-treated with Oxygen] results in increased cleavage of and results in increased activity of CASP3 protein]] (PMID 25773745)
- 2-(4-morpholinyl)-8-phenyl-4H-1-benzopyran-4-one inhibits the reaction [the compound inhibits the reaction [[Oxygen deficiency co-treated with Oxygen] results in increased cleavage of and results in increased activity of CASP3 protein]] (PMID 25773745)
- [the compound co-treated with Pioglitazone] inhibits the reaction [Quinolinic Acid results in increased expression of CASP3 mRNA] (PMID 30130594)
- the compound inhibits the reaction [3-nitropropionic acid results in increased cleavage of CASP3 protein] (PMID 21945202)
- the compound inhibits the reaction [Acrylamide results in increased expression of CASP3 protein] (PMID 36598108)
- the compound inhibits the reaction [Cisplatin results in increased expression of CASP3 mRNA] (PMID 26612654)
- the compound inhibits the reaction [Oxaliplatin results in increased expression of CASP3 mRNA] (PMID 38037725)
- the compound inhibits the reaction [Oxaliplatin results in increased expression of CASP3 protein] (PMID 38037725)
- the compound inhibits the reaction [[Oxygen deficiency co-treated with Oxygen] results in increased cleavage of and results in increased activity of CASP3 protein] (PMID 25773745)
- the compound inhibits the reaction [Quinolinic Acid results in increased expression of CASP3 mRNA] (PMID 30130594)
- rottlerin inhibits the reaction [the compound inhibits the reaction [[Oxygen deficiency co-treated with Oxygen] results in increased cleavage of and results in increased activity of CASP3 protein]] (PMID 25773745)
- [bisphenol A co-treated with the compound] results in decreased expression of CASP9 protein (PMID 32428650)
- the compound inhibits the reaction [bisphenol A results in increased expression of CASP9 protein] (PMID 32172062, 32428650, 32810514)
- the compound inhibits the reaction [[NG-Nitroarginine Methyl Ester co-treated with bisphenol A] results in increased expression of CASP9 protein] (PMID 32172062, 32428650, 32810514)
- the compound inhibits the reaction [NG-Nitroarginine Methyl Ester results in increased expression of CASP9 protein] (PMID 32172062, 32428650, 32810514)
- the compound inhibits the reaction [[Oxygen deficiency co-treated with Oxygen] results in increased cleavage of and results in increased activity of CASP9 protein] (PMID 25773745)
- [NG-Nitroarginine Methyl Ester co-treated with bisphenol A co-treated with the compound] results in decreased expression of CASP9 protein (PMID 32428650)
- the compound inhibits the reaction [3-nitropropionic acid results in decreased activity of CAT protein] (PMID 21945202)
- the compound inhibits the reaction [Acrylamide results in decreased activity of CAT protein] (PMID 36598108)
- the compound inhibits the reaction [Cisplatin results in decreased activity of CAT protein] (PMID 26612654)
- the compound inhibits the reaction [Cisplatin results in increased expression of CAT protein] (PMID 26120027)
- the compound inhibits the reaction [Cyclophosphamide results in decreased activity of CAT protein] (PMID 33992719)
- the compound inhibits the reaction [nickel sulfate results in decreased activity of CAT protein] (PMID 20950607)
- the compound inhibits the reaction [Oxaliplatin results in decreased activity of CAT protein] (PMID 38037725)
- the compound inhibits the reaction [[Oxygen deficiency co-treated with Oxygen] results in decreased activity of CAT protein] (PMID 25773745)
- the compound inhibits the reaction [Cyclophosphamide results in increased expression of CCL2 mRNA] (PMID 33992719)
- 2-(2-amino-3-methoxyphenyl)-4H-1-benzopyran-4-one inhibits the reaction [the compound results in decreased expression of CDK2 protein] (PMID 18951945)
- HRAS protein affects the reaction [the compound results in decreased expression of CDK2 protein] (PMID 18951945)
- the compound promotes the reaction [CDKN1A protein binds to CDK2 protein] (PMID 18951945)
- the compound results in decreased expression of and results in decreased activity of CDK2 protein (PMID 18951945)
- RAF1 protein affects the reaction [the compound results in decreased expression of CDK2 protein] (PMID 18951945)
- 2-(2-amino-3-methoxyphenyl)-4H-1-benzopyran-4-one inhibits the reaction [the compound results in decreased expression of CDK4 protein] (PMID 18951945)
- HRAS protein affects the reaction [the compound results in decreased expression of CDK4 protein] (PMID 18951945)
- the compound promotes the reaction [CDKN1A protein binds to CDK4 protein] (PMID 18951945)
- the compound results in decreased expression of and results in decreased activity of CDK4 protein (PMID 18951945)
- RAF1 protein affects the reaction [the compound results in decreased expression of CDK4 protein] (PMID 18951945)
- 2-(2-amino-3-methoxyphenyl)-4H-1-benzopyran-4-one inhibits the reaction [the compound results in increased expression of CDKN1A protein] (PMID 18951945)
- HRAS protein affects the reaction [the compound results in increased expression of CDKN1A protein] (PMID 18951945)
- RAF1 protein affects the reaction [the compound results in increased expression of CDKN1A protein] (PMID 18951945)
- the compound inhibits the reaction [Isoproterenol results in decreased activity of CTSB protein] (PMID 17188415)
- the compound inhibits the reaction [Isoproterenol results in increased activity of CTSB protein] (PMID 17188415)
- the compound inhibits the reaction [Isoproterenol results in increased activity of CTSD protein] (PMID 17188415)
- the compound inhibits the reaction [TNF protein results in increased secretion of CXCL8 protein] (PMID 19810018)
- the compound inhibits the reaction [Tobacco Smoke Pollution results in increased expression of CXCL8 protein] (PMID 22985397)
- the compound inhibits the reaction [Acrylamide results in decreased expression of CYP17A1 mRNA] (PMID 36598108)
- the compound inhibits the reaction [Oxaliplatin results in increased expression of EIF2AK3 mRNA] (PMID 38037725)
- the compound inhibits the reaction [Oxaliplatin results in increased expression of ERN1 mRNA] (PMID 38037725)
- Fulvestrant inhibits the reaction [the compound results in increased expression of ESR1 mRNA] (PMID 23596885)
- Fulvestrant inhibits the reaction [the compound results in increased expression of ESR2 mRNA] (PMID 23596885)
- Fulvestrant inhibits the reaction [the compound results in increased expression of FGF2 mRNA] (PMID 23596885)
- the compound inhibits the reaction [Acrylamide results in decreased expression of FSHB protein] (PMID 36598108)
- the compound inhibits the reaction [nickel sulfate results in decreased activity of G6PD protein] (PMID 20950607)
- the compound inhibits the reaction [Isoproterenol results in increased activity of GAL protein] (PMID 17188415)
- 2-(2-amino-3-methoxyphenyl)-4H-1-benzopyran-4-one inhibits the reaction [the compound results in increased expression of GCLC protein] (PMID 25773745)
- 2-(4-morpholinyl)-8-phenyl-4H-1-benzopyran-4-one inhibits the reaction [the compound results in increased expression of GCLC protein] (PMID 25773745)
- [the compound co-treated with 3-nitropropionic acid] results in increased expression of GCLC mRNA (PMID 22871521)
- the compound promotes the reaction [[Oxygen deficiency co-treated with Oxygen] results in increased expression of GCLC protein] (PMID 25773745)
- rottlerin inhibits the reaction [the compound results in increased expression of GCLC protein] (PMID 25773745)
- the compound affects the reaction [Cyclophosphamide affects the activity of GPT protein] (PMID 33992719)
- the compound inhibits the reaction [Oxaliplatin results in increased activity of GPT protein] (PMID 38037725)
- the compound inhibits the reaction [sodium arsenite results in increased expression of GPT protein] (PMID 27174133)
- the compound inhibits the reaction [3-nitropropionic acid results in decreased activity of GSR protein] (PMID 21945202)
- the compound inhibits the reaction [Cyclophosphamide results in decreased activity of GSR protein] (PMID 33992719)
- the compound inhibits the reaction [nickel sulfate results in decreased activity of GSR protein] (PMID 20950607)
- [the compound co-treated with 3-nitropropionic acid] results in increased expression of GSTP1 mRNA (PMID 22871521)
- the compound inhibits the reaction [Isoproterenol results in decreased activity of GUSB protein] (PMID 17188415)
- the compound inhibits the reaction [Isoproterenol results in increased activity of GUSB protein] (PMID 17188415)
- the compound inhibits the reaction [Isoproterenol results in increased activity of HMGCR protein] (PMID 16906524)
- 2-(2-amino-3-methoxyphenyl)-4H-1-benzopyran-4-one inhibits the reaction [the compound results in increased expression of HMOX1 protein] (PMID 25773745)
- 2-(4-morpholinyl)-8-phenyl-4H-1-benzopyran-4-one inhibits the reaction [the compound results in increased expression of HMOX1 protein] (PMID 25773745)
- [the compound co-treated with 3-nitropropionic acid] results in increased expression of HMOX1 mRNA (PMID 22871521)
- the compound inhibits the reaction [Oxaliplatin results in decreased expression of HMOX1 mRNA] (PMID 38037725)
- the compound inhibits the reaction [sodium arsenite results in decreased expression of HMOX1 mRNA] (PMID 27174133)
- the compound promotes the reaction [[Oxygen deficiency co-treated with Oxygen] results in increased expression of HMOX1 protein] (PMID 25773745)
- rottlerin inhibits the reaction [the compound results in increased expression of HMOX1 protein] (PMID 25773745)
- HRAS protein affects the reaction [the compound results in increased phosphorylation of MAPK1 protein] (PMID 18951945)
- HRAS protein affects the reaction [the compound results in increased phosphorylation of MAPK3 protein] (PMID 18951945)
- the compound inhibits the reaction [Oxaliplatin results in increased expression of HSPA5 mRNA] (PMID 38037725)
- the compound inhibits the reaction [Cyclophosphamide results in increased expression of IFNA1 mRNA] (PMID 33992719)
- Fulvestrant inhibits the reaction [the compound results in increased expression of IGF1 mRNA] (PMID 23596885)
- the compound inhibits the reaction [Tobacco Smoke Pollution results in decreased expression of IL10 protein] (PMID 22985397)
- [bisphenol A co-treated with the compound] results in increased expression of IL1B protein (PMID 32428650)
- [the compound co-treated with Pioglitazone] inhibits the reaction [Quinolinic Acid results in increased expression of IL1B mRNA] (PMID 30130594)
- the compound inhibits the reaction [Acrylamide results in increased expression of IL1B protein] (PMID 36598108)
- the compound inhibits the reaction [bisphenol A results in increased expression of IL1B protein] (PMID 32172062, 32428650, 32810514)
- the compound inhibits the reaction [Cyclophosphamide results in increased expression of IL1B mRNA] (PMID 33992719)
- the compound inhibits the reaction [[NG-Nitroarginine Methyl Ester co-treated with bisphenol A] results in increased expression of IL1B protein] (PMID 32172062, 32428650, 32810514)
- the compound inhibits the reaction [NG-Nitroarginine Methyl Ester results in increased expression of IL1B protein] (PMID 32172062, 32428650, 32810514)
- the compound inhibits the reaction [Oxaliplatin results in increased expression of IL1B mRNA] (PMID 38037725)
- the compound inhibits the reaction [Quinolinic Acid results in increased expression of IL1B mRNA] (PMID 30130594)
- [NG-Nitroarginine Methyl Ester co-treated with bisphenol A co-treated with the compound] results in increased expression of IL1B protein (PMID 32428650)
- [NG-Nitroarginine Methyl Ester co-treated with the compound] results in increased expression of IL1B protein (PMID 32428650)
- the compound inhibits the reaction [Cyclophosphamide results in increased expression of IL1R1 mRNA] (PMID 33992719)
- [the compound co-treated with Hesperidin] results in decreased expression of IL6 protein (PMID 21820093)
- [the compound co-treated with Pioglitazone] inhibits the reaction [Quinolinic Acid results in increased expression of IL6 mRNA] (PMID 30130594)
- the compound inhibits the reaction [Acrylamide results in increased expression of IL6 protein] (PMID 36598108)
- the compound inhibits the reaction [Quinolinic Acid results in increased expression of IL6 mRNA] (PMID 30130594)
- the compound inhibits the reaction [TNF protein results in increased secretion of IL6 protein] (PMID 19810018)
- the compound inhibits the reaction [Isoproterenol results in decreased activity of LCAT protein] (PMID 16906524)
- the compound inhibits the reaction [Isoproterenol results in increased expression of LDHA protein] (PMID 17188415)
- the compound inhibits the reaction [Isoproterenol results in increased expression of LDHB protein] (PMID 17188415)
- [the compound co-treated with Hesperidin] results in decreased expression of LEP protein (PMID 21820093)
- the compound inhibits the reaction [Glucose results in increased expression of LEP protein] (PMID 24399619)
- the compound inhibits the reaction [Glucose results in increased expression of LEPR protein] (PMID 24399619)
- the compound inhibits the reaction [Acrylamide results in decreased expression of LHB protein] (PMID 36598108)
- the compound inhibits the reaction [Isoproterenol results in decreased activity of LPL protein] (PMID 16906524)
- the compound inhibits the reaction [[bisphenol A co-treated with NG-Nitroarginine Methyl Ester] results in increased activity of MAOA protein] (PMID 32810514)
- the compound inhibits the reaction [bisphenol A promotes the reaction [NG-Nitroarginine Methyl Ester results in increased activity of MAOA protein]] (PMID 32172062)
- the compound inhibits the reaction [bisphenol A results in increased activity of MAOA protein] (PMID 32172062, 32810514)
- the compound inhibits the reaction [[NG-Nitroarginine Methyl Ester co-treated with bisphenol A] results in increased expression of MAOA protein] (PMID 32428650)
- the compound inhibits the reaction [NG-Nitroarginine Methyl Ester promotes the reaction [bisphenol A results in increased activity of MAOA protein]] (PMID 32172062)
- the compound inhibits the reaction [NG-Nitroarginine Methyl Ester results in increased activity of MAOA protein] (PMID 32172062, 32810514)
- [NG-Nitroarginine Methyl Ester co-treated with bisphenol A co-treated with the compound] results in increased expression of MAOA protein (PMID 32428650)
- 2-(2-amino-3-methoxyphenyl)-4H-1-benzopyran-4-one inhibits the reaction [the compound results in increased phosphorylation of MAPK1 protein] (PMID 18951945, 25773745)
- RAF1 protein affects the reaction [the compound results in increased phosphorylation of MAPK1 protein] (PMID 18951945)
- the compound inhibits the reaction [Acrylamide results in increased expression of MAPK14 mRNA] (PMID 36598108)
- 2-(2-amino-3-methoxyphenyl)-4H-1-benzopyran-4-one inhibits the reaction [the compound results in increased phosphorylation of MAPK3 protein] (PMID 18951945, 25773745)
- RAF1 protein affects the reaction [the compound results in increased phosphorylation of MAPK3 protein] (PMID 18951945)
- the compound inhibits the reaction [TNF protein results in increased expression of and results in increased secretion of MMP9 protein] (PMID 19810018)
- the compound inhibits the reaction [TNF protein results in increased expression of MMP9 mRNA] (PMID 19810018)
- the compound inhibits the reaction [Tobacco Smoke Pollution results in increased expression of MMP9 protein] (PMID 22985397)
- the compound inhibits the reaction [Tobacco Smoke Pollution results in increased activity of MPO protein] (PMID 22985397)
- the compound inhibits the reaction [TNF protein results in increased phosphorylation of MTOR protein] (PMID 19810018)
- 2-(2-amino-3-methoxyphenyl)-4H-1-benzopyran-4-one inhibits the reaction [the compound affects the localization of NFE2L2 protein] (PMID 25773745)
- 2-(4-morpholinyl)-8-phenyl-4H-1-benzopyran-4-one inhibits the reaction [the compound affects the localization of NFE2L2 protein] (PMID 25773745)
- [the compound co-treated with 3-nitropropionic acid] affects the localization of NFE2L2 protein (PMID 22871521)
- the compound inhibits the reaction [Oxaliplatin results in decreased expression of NFE2L2 mRNA] (PMID 38037725)
- the compound inhibits the reaction [sodium arsenite results in decreased expression of NFE2L2 mRNA] (PMID 27174133)
- the compound promotes the reaction [[Oxygen deficiency co-treated with Oxygen] affects the localization of NFE2L2 protein] (PMID 25773745)
- rottlerin inhibits the reaction [the compound affects the localization of NFE2L2 protein] (PMID 25773745)
- the compound inhibits the reaction [Cisplatin results in increased expression of NFKB1 mRNA] (PMID 26120027, 26612654)
- the compound inhibits the reaction [Oxaliplatin results in increased expression of NFKB1 mRNA] (PMID 38037725)
- the compound inhibits the reaction [3-nitropropionic acid results in increased expression of NOS2 mRNA] (PMID 22871521)
- the compound inhibits the reaction [Cisplatin results in increased expression of NOS2 mRNA] (PMID 26612654)
- the compound inhibits the reaction [Oxaliplatin results in increased expression of NOS2 mRNA] (PMID 38037725)

Compound: naringin (MeSH C005274)
